SynGO synapse annotation of Hspa8
Organism: Mus musculus
Type: Gene Ontology causal activity model
Rationale: Fig.5: "The regulation of spine length by FILIP in primary neurons requires Hsc70" - "We did not observe an effect of VER-155008 on control neurons that did not express FILIP. However, VER-155008 treatment of FILIP-expressing hippocampal neurons led to significantly shorter spines than vehicle treatment of FILIP-expressing hippocampal neurons." Note: VER-155008 is a Hsc70-inhibitor.. Experimental description: - "The piriform cortices and the hippocampal formation were dissected from mouse brains at E17.5."

Annotated activities:
1. activity of Hspa8 [PMID 28234934]
   part of: regulation of postsynapse organization (occurs in glutamatergic synapse (part of olfactory cortex)) [PMID 28234934]

Gene products: Hspa8